Curated chemical-gene interactions, Comparative Toxicogenomics Database
Organism: Homo sapiens

The compound results in decreased expression of mRNA:
- BCL2, CCND1, IL6, PTGS2, RELA, TNF (PMID 32359221)
- AKT1, MTOR, STAT3 (PMID 34318533)

The compound results in increased expression of protein:
- JAK1, STAT3 (PMID 32359221)
- PNPLA2 (PMID 27234712)

The compound results in decreased phosphorylation of protein:
- AKT1, MTOR (PMID 34318533)

The compound results in increased expression of mRNA:
- BAX, CASP3 (PMID 32359221)

The compound results in decreased expression of protein:
- FASN (PMID 27234712)
- STAT3 (PMID 34318533)

The compound results in increased phosphorylation of protein:
- ACACA (PMID 27234712)

The compound results in decreased activity of protein:
- CYP1A2 (PMID 29074051)

Interactions in context:
- 1,2-bis(2-aminophenoxy)ethane N,N,N',N'-tetraacetic acid acetoxymethyl ester inhibits the reaction [the compound results in increased phosphorylation of ACACA protein] (PMID 27234712)
- [beta-thujone co-treated with linalyl acetate co-treated with sabinene co-treated with linalool co-treated with Camphor co-treated with myrcene co-treated with Eucalyptol co-treated with the compound co-treated with spathulenol] results in decreased expression of ACACA mRNA (PMID 38000518)
- CNR2 protein affects the reaction [the compound results in increased phosphorylation of ACACA protein] (PMID 27234712)
- dorsomorphin inhibits the reaction [the compound results in increased phosphorylation of ACACA protein] (PMID 27234712)
- iodopravadoline inhibits the reaction [the compound results in increased phosphorylation of ACACA protein] (PMID 27234712)
- STO 609 inhibits the reaction [the compound results in increased phosphorylation of ACACA protein] (PMID 27234712)
- [beta-thujone co-treated with linalyl acetate co-treated with sabinene co-treated with linalool co-treated with Camphor co-treated with myrcene co-treated with Eucalyptol co-treated with the compound co-treated with spathulenol] results in increased expression of ACACB mRNA (PMID 38000518)
- [beta-thujone co-treated with linalyl acetate co-treated with sabinene co-treated with linalool co-treated with Camphor co-treated with myrcene co-treated with Eucalyptol co-treated with the compound co-treated with spathulenol] results in decreased expression of ACLY mRNA (PMID 38000518)
- [beta-thujone co-treated with linalyl acetate co-treated with sabinene co-treated with linalool co-treated with Camphor co-treated with myrcene co-treated with Eucalyptol co-treated with the compound co-treated with spathulenol] results in decreased expression of ACTA2 mRNA (PMID 38000518)
- [beta-thujone co-treated with linalyl acetate co-treated with sabinene co-treated with linalool co-treated with Camphor co-treated with myrcene co-treated with Eucalyptol co-treated with the compound co-treated with spathulenol] results in increased expression of AHR mRNA (PMID 38000518)
- [beta-thujone co-treated with linalyl acetate co-treated with sabinene co-treated with linalool co-treated with Camphor co-treated with myrcene co-treated with Eucalyptol co-treated with the compound co-treated with spathulenol] results in increased expression of AKT1 mRNA (PMID 38000518)
- [beta-thujone co-treated with linalyl acetate co-treated with sabinene co-treated with linalool co-treated with Camphor co-treated with myrcene co-treated with Eucalyptol co-treated with the compound co-treated with spathulenol] results in decreased expression of CAT mRNA (PMID 38000518)
- [the compound co-treated with humulene co-treated with Eugenol co-treated with harpagoside] results in increased expression of CNR2 mRNA (PMID 35455454)
- CNR2 protein promotes the reaction [the compound inhibits the reaction [IRF1 protein results in increased expression of VCAM1 protein]] (PMID 28624443)
- CNR2 protein promotes the reaction [the compound inhibits the reaction [TNF protein results in increased expression of VCAM1 protein]] (PMID 28624443)
- [beta-thujone co-treated with linalyl acetate co-treated with sabinene co-treated with linalool co-treated with Camphor co-treated with myrcene co-treated with Eucalyptol co-treated with the compound co-treated with spathulenol] results in decreased expression of COL1A1 mRNA (PMID 38000518)
- [beta-thujone co-treated with linalyl acetate co-treated with sabinene co-treated with linalool co-treated with Camphor co-treated with myrcene co-treated with Eucalyptol co-treated with the compound co-treated with spathulenol] results in increased expression of CPT1A mRNA (PMID 38000518)
- [beta-thujone co-treated with linalyl acetate co-treated with sabinene co-treated with linalool co-treated with Camphor co-treated with myrcene co-treated with Eucalyptol co-treated with the compound co-treated with spathulenol] results in increased expression of CPT2 mRNA (PMID 38000518)
- [beta-thujone co-treated with linalyl acetate co-treated with sabinene co-treated with linalool co-treated with Camphor co-treated with myrcene co-treated with Eucalyptol co-treated with the compound co-treated with spathulenol] results in increased expression of CTGF mRNA (PMID 38000518)
- [beta-thujone co-treated with linalyl acetate co-treated with sabinene co-treated with linalool co-treated with Camphor co-treated with myrcene co-treated with Eucalyptol co-treated with the compound co-treated with spathulenol] results in increased expression of CYP1A1 mRNA (PMID 38000518)
- the compound inhibits the reaction [CYP3A4 protein results in increased hydroxylation of Midazolam] (PMID 18385293)
- [beta-thujone co-treated with linalyl acetate co-treated with sabinene co-treated with linalool co-treated with Camphor co-treated with myrcene co-treated with Eucalyptol co-treated with the compound co-treated with spathulenol] results in increased expression of DGAT1 mRNA (PMID 38000518)
- [beta-thujone co-treated with linalyl acetate co-treated with sabinene co-treated with linalool co-treated with Camphor co-treated with myrcene co-treated with Eucalyptol co-treated with the compound co-treated with spathulenol] results in increased expression of FASN mRNA (PMID 38000518)
- [beta-thujone co-treated with linalyl acetate co-treated with sabinene co-treated with linalool co-treated with Camphor co-treated with myrcene co-treated with Eucalyptol co-treated with the compound co-treated with spathulenol] results in increased expression of FOXO1 mRNA (PMID 38000518)
- the compound results in increased expression of and affects the localization of FOXO1 protein (PMID 27234712)
- dorsomorphin inhibits the reaction [the compound affects the localization of FOXO1 protein] (PMID 27234712)
- iodopravadoline inhibits the reaction [the compound affects the localization of FOXO1 protein] (PMID 27234712)
- [beta-thujone co-treated with linalyl acetate co-treated with sabinene co-treated with linalool co-treated with Camphor co-treated with myrcene co-treated with Eucalyptol co-treated with the compound co-treated with spathulenol] results in increased expression of GPX1 mRNA (PMID 38000518)
- [beta-thujone co-treated with linalyl acetate co-treated with sabinene co-treated with linalool co-treated with Camphor co-treated with myrcene co-treated with Eucalyptol co-treated with the compound co-treated with spathulenol] results in increased expression of GSR mRNA (PMID 38000518)
- the compound inhibits the reaction [TNF protein results in increased expression of IRF1 mRNA] (PMID 28624443)
- the compound inhibits the reaction [TNF protein results in increased expression of IRF1 protein] (PMID 28624443)
- SR 144528 inhibits the reaction [the compound inhibits the reaction [TNF protein results in increased expression of IRF1 protein]] (PMID 28624443)
- the compound inhibits the reaction [TNF protein results in increased phosphorylation of JAK2 protein] (PMID 28624443)
- [beta-thujone co-treated with linalyl acetate co-treated with sabinene co-treated with linalool co-treated with Camphor co-treated with myrcene co-treated with Eucalyptol co-treated with the compound co-treated with spathulenol] results in increased expression of MLYCD mRNA (PMID 38000518)
- [the compound co-treated with humulene co-treated with Eugenol co-treated with harpagoside] results in decreased expression of MMP13 mRNA (PMID 35455454)
- [beta-thujone co-treated with linalyl acetate co-treated with sabinene co-treated with linalool co-treated with Camphor co-treated with myrcene co-treated with Eucalyptol co-treated with the compound co-treated with spathulenol] results in increased expression of NFE2L2 mRNA (PMID 38000518)
- [beta-thujone co-treated with linalyl acetate co-treated with sabinene co-treated with linalool co-treated with Camphor co-treated with myrcene co-treated with Eucalyptol co-treated with the compound co-treated with spathulenol] results in increased expression of NFKB1 mRNA (PMID 38000518)
- [beta-thujone co-treated with linalyl acetate co-treated with sabinene co-treated with linalool co-treated with Camphor co-treated with myrcene co-treated with Eucalyptol co-treated with the compound co-treated with spathulenol] results in increased expression of PPARA mRNA (PMID 38000518)
- [beta-thujone co-treated with linalyl acetate co-treated with sabinene co-treated with linalool co-treated with Camphor co-treated with myrcene co-treated with Eucalyptol co-treated with the compound co-treated with spathulenol] results in increased expression of PTGS1 mRNA (PMID 38000518)
- [beta-thujone co-treated with linalyl acetate co-treated with sabinene co-treated with linalool co-treated with Camphor co-treated with myrcene co-treated with Eucalyptol co-treated with the compound co-treated with spathulenol] results in increased expression of SNAI1 mRNA (PMID 38000518)
- [beta-thujone co-treated with linalyl acetate co-treated with sabinene co-treated with linalool co-treated with Camphor co-treated with myrcene co-treated with Eucalyptol co-treated with the compound co-treated with spathulenol] results in increased expression of SOD1 mRNA (PMID 38000518)
- the compound results in decreased activity of and results in increased phosphorylation of SREBF1 protein (PMID 27234712)
- the compound inhibits the reaction [TNF protein results in increased phosphorylation of STAT1 protein] (PMID 28624443)
- the compound inhibits the reaction [Tobacco Smoke Pollution results in increased phosphorylation of STAT3 protein] (PMID 29154797)
- [beta-thujone co-treated with linalyl acetate co-treated with sabinene co-treated with linalool co-treated with Camphor co-treated with myrcene co-treated with Eucalyptol co-treated with the compound co-treated with spathulenol] results in decreased expression of TGFB1 mRNA (PMID 38000518)
- the compound inhibits the reaction [TNF protein results in increased expression of VCAM1 mRNA] (PMID 28624443)
- the compound inhibits the reaction [TNF protein results in increased expression of VCAM1 protein] (PMID 28624443)
- SR 144528 inhibits the reaction [the compound inhibits the reaction [TNF protein results in increased expression of VCAM1 protein]] (PMID 28624443)
- [beta-thujone co-treated with linalyl acetate co-treated with sabinene co-treated with linalool co-treated with Camphor co-treated with myrcene co-treated with Eucalyptol co-treated with the compound co-treated with spathulenol] results in increased expression of ZEB1 mRNA (PMID 38000518)
- [beta-thujone co-treated with linalyl acetate co-treated with sabinene co-treated with linalool co-treated with Camphor co-treated with myrcene co-treated with Eucalyptol co-treated with the compound co-treated with spathulenol] results in increased expression of ZEB2 mRNA (PMID 38000518)

Effects on cell and tissue processes:
- the compound results in increased apoptotic process, in Bone and Bones, Cell Line, Tumor (PMID 32359221)
- the compound results in increased apoptotic process, in Urinary Bladder, Cell Line, Tumor, Mitochondria (PMID 34318533)
- the compound affects cellular calcium ion homeostasis, in Hep G2 Cells, Intracellular Space (PMID 27234712)
- iodopravadoline inhibits the reaction [the compound affects cellular calcium ion homeostasis], in Hep G2 Cells, Intracellular Space (PMID 27234712)
- the compound results in decreased cellular metabolic process, in Bone and Bones, Cell Line, Tumor (PMID 32359221)
- the compound results in decreased cellular metabolic process, in Urinary Bladder, Cell Line, Tumor (PMID 34318533)
- the compound results in increased cellular response to DNA damage stimulus, in Bone and Bones, Cell Line, Tumor (PMID 32359221)
- the compound inhibits the reaction [Palmitic Acid results in increased lactate dehydrogenase activity], in Hep G2 Cells, Extracellular Matrix (PMID 27234712)
- the compound inhibits the reaction [Palmitic Acid results in increased L-aspartate:2-oxoglutarate aminotransferase activity], in Hep G2 Cells, Extracellular Matrix (PMID 27234712)
- the compound inhibits the reaction [Palmitic Acid results in increased lipid biosynthetic process], in Hep G2 Cells, Intracellular Space (PMID 27234712)
- CNR2 protein affects the reaction [the compound inhibits the reaction [Palmitic Acid results in increased lipid biosynthetic process]], in Hep G2 Cells, Intracellular Space (PMID 27234712)
- dorsomorphin inhibits the reaction [the compound inhibits the reaction [Palmitic Acid results in increased lipid biosynthetic process]], in Hep G2 Cells, Intracellular Space (PMID 27234712)
- iodopravadoline inhibits the reaction [the compound inhibits the reaction [Palmitic Acid results in increased lipid biosynthetic process]], in Hep G2 Cells, Intracellular Space (PMID 27234712)
- STO 609 inhibits the reaction [the compound inhibits the reaction [Palmitic Acid results in increased lipid biosynthetic process]], in Hep G2 Cells, Intracellular Space (PMID 27234712)
- [beta-thujone co-treated with linalyl acetate co-treated with sabinene co-treated with linalool co-treated with Camphor co-treated with myrcene co-treated with Eucalyptol co-treated with the compound co-treated with spathulenol] results in increased positive regulation of actin filament depolymerization, in Liver, Hepatic Stellate Cells, Cell Line (PMID 38000518)
- the compound inhibits the reaction [TNF protein results in increased positive regulation of leukocyte adhesion to vascular endothelial cell], in Human Umbilical Vein Endothelial Cells (PMID 28624443)
- [beta-thujone co-treated with linalyl acetate co-treated with sabinene co-treated with linalool co-treated with Camphor co-treated with myrcene co-treated with Eucalyptol co-treated with the compound co-treated with spathulenol] results in increased positive regulation of reactive oxygen species biosynthetic process, in Liver, Hepatic Stellate Cells, Cell Line (PMID 38000518)
- the compound inhibits the reaction [Tobacco Smoke Pollution results in increased positive regulation of reactive oxygen species biosynthetic process], in Hep G2 Cells (PMID 29154797)
- [beta-thujone co-treated with linalyl acetate co-treated with sabinene co-treated with linalool co-treated with Camphor co-treated with myrcene co-treated with Eucalyptol co-treated with the compound co-treated with spathulenol] results in increased positive regulation of triglyceride biosynthetic process, in Liver, Hepatic Stellate Cells, Cell Line (PMID 38000518)
- the compound affects reactive oxygen species metabolic process, in Bone and Bones, Cell Line, Tumor, Intracellular Space (PMID 32359221)
- the compound affects reactive oxygen species metabolic process, in Urinary Bladder, Cell Line, Tumor (PMID 34318533)
- [the compound affects reactive oxygen species metabolic process] which results in increased abundance of Reactive Oxygen Species, in Bone and Bones, Cell Line, Tumor, Intracellular Space (PMID 32359221)
- [the compound affects reactive oxygen species metabolic process] which results in increased abundance of Reactive Oxygen Species, in Urinary Bladder, Cell Line, Tumor (PMID 34318533)
- the compound affects regulation of mitochondrial membrane potential, in Bone and Bones, Cell Line, Tumor, Mitochondria (PMID 32359221)
- the compound affects regulation of mitochondrial membrane potential, in Urinary Bladder, Cell Line, Tumor, Mitochondria (PMID 34318533)
- the compound results in decreased wound healing, spreading of cells, in Urinary Bladder, Cell Line, Tumor, Mitochondria (PMID 34318533)
- the compound results in decreased xenobiotic detoxification by transmembrane export across the plasma membrane, in Liver, Cell Line, Tumor (PMID 30659321)
- [the compound results in decreased xenobiotic detoxification by transmembrane export across the plasma membrane] which results in increased import of Sorafenib, in Liver, Cell Line, Tumor (PMID 30659321)

Compound: caryophyllene (MeSH C024714)
